MNXR204720: reaction in the MetaNetX namespace

Reaction: (9Z,12Z)-octadecadienoate (MNXM1108069) + ATP (MNXM3) + CoA (MNXM727276) = diphosphate (MNXM11) + linoleoyl-CoA + AMP (MNXM728294)
Mass and charge balanced.

The same reaction in each source database:
- VMH FACOAL1821: ATP + Coenzyme A + linoleate => AMP + Diphosphate + linoleic coenzyme A
- VMH RE1514M: Coenzyme A + ATP + linoleate => AMP + Diphosphate + linoleic coenzyme A
- VMH RE1514X: Coenzyme A + ATP + linoleate => AMP + Diphosphate + linoleic coenzyme A
- VMH r1257: ATP + Coenzyme A + linoleate => AMP + Diphosphate + linoleic coenzyme A
